Organism: Thermotoga sp. RQ2
Source: RegPrecise 3
Regulator type: RNA regulatory element
Size: 3 genes in 1 operons
Method: comparative genomics reconstruction; positions are relative to the first gene's start codon

Regulated operons:
Operon infC-rpmI-rplT
  Element: AAAGCAAGTGGAGGC... at -213 (score 46)
  infC (TRQ2_1253): Translation initiation factor 3
  rpmI (TRQ2_1254): LSU ribosomal protein L35p
  rplT (TRQ2_1255): LSU ribosomal protein L20p

Regulon: L20_leader regulon
Biological process: Ribosome biogenesis
Regulator family: RF00558
Regulog: L20_leader - Thermotogales
